Transcription factor: LEF1 (lymphoid enhancer binding factor 1)
Organism: Homo sapiens
Source: CollecTRI
Content: signed transcription factor to target gene interactions collected from curated and text-mined resources

Activated targets (101):
- AR (androgen receptor): ExTRI, NTNU curated, TFactS, TRRUST; PMID 16474850, 16741972, 19351848
- BCL2 (BCL2 apoptosis regulator): TFactS; PMID 12782598, 16288908, 17404573
- BIRC5 (baculoviral IAP repeat containing 5): GEREDB, TFactS, TRRUST; PMID 11517919, 16288908, 17005722, 17063141, 19620402
- BMP4 (bone morphogenetic protein 4): Pavlidis2021; PMID 12502739
- CACNA1G (calcium voltage-gated channel subunit alpha1 G): ExTRI, GEREDB, NTNU curated; PMID 20371816
- CCL7 (C-C motif chemokine ligand 7): CytReg, TFactS, TRRUST (sign from the factor's usual mode); PMID 11118053
- CCNA1 (cyclin A1): NTNU curated; PMID 17885813
- CCND1 (cyclin D1): ExTRI, NTNU curated, Pavlidis2021, SIGNOR, TRRUST; PMID 10318916, 12748295, 15798764, 17360796, 17666529, 17885813, 19620402, 19653274
- CDKN1A (cyclin dependent kinase inhibitor 1A): Pavlidis2021 (sign from the factor's usual mode); PMID 18202148
- CDKN2A (cyclin dependent kinase inhibitor 2A): HTRI (sign from the factor's usual mode); PMID 19340300
- CDX1 (caudal type homeobox 1): ExTRI, NTNU curated, TFactS; PMID 10934025, 11997022, 12446687, 15143193
- CDX4 (caudal type homeobox 4): Pavlidis2021, TFactS; PMID 16309666
- CEBPA (CCAAT enhancer binding protein alpha): SIGNOR, TRRUST; PMID 19620402
- CELA2A (chymotrypsin like elastase 2A): Pavlidis2021; PMID 14594802
- CHGA (chromogranin A): ExTRI, NTNU curated, TRRUST (sign from the factor's usual mode); PMID 21551321
- CLDN2 (claudin 2): ExTRI, GEREDB, NTNU curated, SIGNOR, TFactS, TRRUST; PMID 14751232
- COL10A1 (collagen type X alpha 1 chain): ExTRI, NTNU curated (sign from the factor's usual mode); PMID 22513174
- COL11A1 (collagen type XI alpha 1 chain): ExTRI, GEREDB, NTNU curated, Pavlidis2021; PMID 18280717
- COL2A1 (collagen type II alpha 1 chain): Pavlidis2021; PMID 22815835
- CTLA4 (cytotoxic T-lymphocyte associated protein 4): ExTRI, NTNU curated, TRRUST; PMID 16297665
- CTNNAL1 (catenin alpha like 1): ExTRI, NTNU curated; PMID 22359570
- CTNNB1 (catenin beta 1): ExTRI, NTNU curated, TRRUST; PMID 11326276, 19360103
- CXCR4 (C-X-C motif chemokine receptor 4): Pavlidis2021; PMID 23257686
- DCT (dopachrome tautomerase): ExTRI, NTNU curated, TFactS; PMID 12032083, 12753399, 1999537, 22427932
- DKK1 (dickkopf Wnt signaling pathway inhibitor 1): Pavlidis2021 (sign from the factor's usual mode); PMID 25545010
- DKK4 (dickkopf Wnt signaling pathway inhibitor 4): ExTRI, NTNU curated (sign from the factor's usual mode); PMID 17397822
- DLL1 (delta like canonical Notch ligand 1): ExTRI, NTNU curated, Pavlidis2021, TFactS; PMID 15545629
- E2F1 (E2F transcription factor 1): TFactS; PMID 17980157
- EDA (ectodysplasin A): ExTRI, NTNU curated, TRRUST; PMID 12039047
- ELANE (elastase, neutrophil expressed): ExTRI, GEREDB, NTNU curated, SIGNOR, TRRUST; PMID 14594802, 17360796, 19620402
- ENAM (enamelin): ExTRI, NTNU curated, Pavlidis2021; PMID 20599763
- EPHB2 (EPH receptor B2): TFactS; PMID 12408869
- EPHB3 (EPH receptor B3): TFactS; PMID 12408869, 12782598
- FAIM2 (Fas apoptotic inhibitory molecule 2): ExTRI, GEREDB, NTNU curated; PMID 20336373
- FASLG (Fas ligand): ExTRI, NTNU curated; PMID 22022540
- FGF18 (fibroblast growth factor 18): NTNU curated; PMID 17158875
- FGF3 (fibroblast growth factor 3): Pavlidis2021; PMID 12502739
- FGF4 (fibroblast growth factor 4): Pavlidis2021; PMID 12502739
- FN1 (fibronectin 1): ExTRI, GEREDB, NTNU curated; PMID 17452626, 23677615
- FOXJ1 (forkhead box J1): ExTRI, NTNU curated; PMID 18723525
- FOXN1 (forkhead box N1): TFactS; PMID 12379851
- FST (follistatin): ExTRI, NTNU curated, SIGNOR; PMID 24344199
- GIP (gastric inhibitory polypeptide): ExTRI, NTNU curated (sign from the factor's usual mode); PMID 19582394
- H2AX (H2A.X variant histone): ExTRI (sign from the factor's usual mode); PMID 22431734
- HERC2 (HECT and RLD domain containing E3 ubiquitin protein ligase 2): TRRUST (sign from the factor's usual mode); PMID 22234890
- HES7 (hes family bHLH transcription factor 7): Pavlidis2021; PMID 23326414
- IDO1 (indoleamine 2,3-dioxygenase 1): ExTRI, NTNU curated (sign from the factor's usual mode); PMID 21980470
- IL4 (interleukin 4): CytReg, ExTRI, NTNU curated, Pavlidis2021, SIGNOR (sign from the factor's usual mode); PMID 18579517
- INHA (inhibin subunit alpha): TFactS; PMID 12732619, 12861022
- LEF1 (lymphoid enhancer binding factor 1): ExTRI, NTNU curated; PMID 15728254, 24394665
- MESP1 (mesoderm posterior bHLH transcription factor 1): Pavlidis2021 (sign from the factor's usual mode); PMID 23417899
- MESP2 (mesoderm posterior bHLH transcription factor 2): Pavlidis2021; PMID 15545629
- MITF (melanocyte inducing transcription factor): ExTRI, NTNU curated, TRRUST; PMID 10747853, 12048204
- MLLT10 (MLLT10 histone lysine methyltransferase DOT1L cofactor): TFactS; PMID 15979100
- MMP13 (matrix metallopeptidase 13): ExTRI, GEREDB, NTNU curated, Pavlidis2021; PMID 17971297, 19783677
- MMP2 (matrix metallopeptidase 2): ExTRI, NTNU curated; PMID 22168911
- MMP7 (matrix metallopeptidase 7): ExTRI, NTNU curated, Pavlidis2021, TFactS, TRRUST; PMID 10362259, 10514384, 11158322, 11943708, 12200448, 12782598, 12958188, 15457508, 22686279
- MRE11 (MRE11 double strand break repair nuclease): ExTRI, HTRI, NTNU curated; PMID 20956948
- MSX2 (msh homeobox 2): ExTRI, GEREDB, NTNU curated, Pavlidis2021; PMID 14551209, 17068080
- MYB (MYB proto-oncogene, transcription factor): GEREDB (sign from the factor's usual mode); PMID 12244173
- MYC (MYC proto-oncogene, bHLH transcription factor): ExTRI, NTNU curated, Pavlidis2021, SIGNOR, TRRUST; PMID 17132729, 18202148, 19620402, 19653274
- MYCBP (MYC binding protein): ExTRI, NTNU curated, TFactS, TRRUST; PMID 15979100
- MYF5 (myogenic factor 5): SIGNOR, TFactS; PMID 16936075
- NANOG (Nanog homeobox): ExTRI, HTRI, NTNU curated; PMID 21689639
- NCAM1 (neural cell adhesion molecule 1): ExTRI, NTNU curated, Pavlidis2021, SIGNOR; PMID 11696550
- NEUROG1 (neurogenin 1): ExTRI, NTNU curated (sign from the factor's usual mode); PMID 15031118
- NOS2 (nitric oxide synthase 2): ExTRI, NTNU curated (sign from the factor's usual mode); PMID 11935128
- NOTCH1 (notch receptor 1): Pavlidis2021; PMID 15545629
- NPPA (natriuretic peptide A): ExTRI, NTNU curated (sign from the factor's usual mode); PMID 19799869
- NPPC (natriuretic peptide C): TFactS; PMID 12475749
- NR1I2 (nuclear receptor subfamily 1 group I member 2): Pavlidis2021; PMID 25265064
- NRCAM (neuronal cell adhesion molecule): TFactS, TRRUST; PMID 12183361
- NT5E (5'-nucleotidase ecto): TRRUST (sign from the factor's usual mode); PMID 10428853
- OCA2 (OCA2 melanosomal transmembrane protein): SIGNOR, TRRUST; PMID 22234890
- OVOL1 (ovo like transcriptional repressor 1): GEREDB, Pavlidis2021; PMID 11983900
- PAX5 (paired box 5): GEREDB (sign from the factor's usual mode); PMID 12244173
- PITX2 (paired like homeodomain 2): Pavlidis2021, SIGNOR; PMID 19850024, 20960542
- POU5F1 (POU class 5 homeobox 1): Pavlidis2021; PMID 20659708
- PRKN (parkin RBR E3 ubiquitin protein ligase): ExTRI (sign from the factor's usual mode); PMID 24394665
- PRL (prolactin): TRRUST (sign from the factor's usual mode); PMID 17240357
- PSMD4 (proteasome 26S subunit ubiquitin receptor, non-ATPase 4): ExTRI, NTNU curated (sign from the factor's usual mode); PMID 17459097
- PTGS2 (prostaglandin-endoperoxide synthase 2): ExTRI, GEREDB, NTNU curated, Pavlidis2021; PMID 17945188, 19783677
- RAG2 (recombination activating 2): ExTRI, GOA, NTNU curated, Pavlidis2021, TRRUST; PMID 12244173
- RUNX2 (RUNX family transcription factor 2): ExTRI, NTNU curated, TFactS; PMID 16043491, 16575901
- S100A6 (S100 calcium binding protein A6): ExTRI, NTNU curated; PMID 22560296
- SALL4 (spalt like transcription factor 4): ExTRI, NTNU curated; PMID 16899215
- SHH (sonic hedgehog signaling molecule): Pavlidis2021; PMID 12502739
- SKP2 (S-phase kinase associated protein 2): ExTRI, NTNU curated, TRRUST (sign from the factor's usual mode); PMID 19174556
- SNAI2 (snail family transcriptional repressor 2): ExTRI, GEREDB, NTNU curated, TRRUST; PMID 16179074, 20128911
- SNAP25 (synaptosome associated protein 25): ExTRI, NTNU curated (sign from the factor's usual mode); PMID 18194215
- SOX3 (SRY-box transcription factor 3): GEREDB (sign from the factor's usual mode); PMID 17050627
- SP1 (Sp1 transcription factor): GEREDB; PMID 7657162
- SPP1 (secreted phosphoprotein 1): ExTRI, GEREDB, NTNU curated; PMID 14990565, 19901966
- TBXT (T-box transcription factor T): GEREDB, TFactS; PMID 10704849, 10953028, 11447280, 12032083, 12234972, 14557550, 14575694, 15292219, 15579438, 16139800, 18948405
- TCF3 (transcription factor 3): TRRUST (sign from the factor's usual mode); PMID 8479911
- TCF4 (transcription factor 4): TRRUST (sign from the factor's usual mode); PMID 19174556
- TNFRSF11B (TNF receptor superfamily member 11b): ExTRI, NTNU curated; PMID 16326388
- TP63 (tumor protein p63): ExTRI, NTNU curated (sign from the factor's usual mode); PMID 18615589
- TYR (tyrosinase): Pavlidis2021; PMID 26580798
- UTP3 (UTP3 small subunit processome component): ExTRI, NTNU curated; PMID 21544627
- VIM (vimentin): ExTRI, NTNU curated; PMID 22552774

Repressed targets (19):
- ADAM2 (ADAM metallopeptidase domain 2): TFactS; PMID 15979100
- APP (amyloid beta precursor protein): TFactS; PMID 15979100
- AXIN1 (axin 1): GEREDB; PMID 11854293
- BGLAP (bone gamma-carboxyglutamate protein): ExTRI, GEREDB, NTNU curated, Pavlidis2021; PMID 12551949, 16267835, 19650108, 21270130
- CASP4 (caspase 4): TFactS; PMID 15979100
- CD1D (CD1d molecule): ExTRI, NTNU curated, TRRUST; PMID 15100293, 20363964
- CD4 (CD4 molecule): ExTRI, NTNU curated; PMID 24836425
- CDH1 (cadherin 1): ExTRI, NTNU curated, Pavlidis2021; PMID 17452626, 22933707, 8892228
- COL1A1 (collagen type I alpha 1 chain): Pavlidis2021; PMID 19650108
- CYLD (CYLD lysine 63 deubiquitinase): ExTRI, NTNU curated, Pavlidis2021, TRRUST; PMID 22157808, 24577083
- DSG4 (desmoglein 4): GEREDB, Pavlidis2021, SIGNOR, TRRUST; PMID 19683850
- DSP (desmoplakin): TFactS; PMID 15979100
- ESR1 (estrogen receptor 1): GOA, TRRUST; PMID 18794125
- IL5 (interleukin 5): GEREDB; PMID 18445004
- ITGB1 (integrin subunit beta 1): TFactS; PMID 15979100
- LIMA1 (LIM domain and actin binding 1): TFactS; PMID 15979100
- POU1F1 (POU class 1 homeobox 1): ExTRI, NTNU curated; PMID 20807761
- ROCK1 (Rho associated coiled-coil containing protein kinase 1): TFactS; PMID 15979100
- SOX2 (SRY-box transcription factor 2): ExTRI, NTNU curated; PMID 24487391
